Curated chemical-gene interactions, Comparative Toxicogenomics Database
Organism: Canis lupus familiaris

Effects on cell and tissue processes:
- [the compound results in decreased regulation of vascular associated smooth muscle cell membrane depolarization] which results in decreased positive regulation of membrane depolarization, in Mesenteric Veins, Muscle, Smooth, Vascular (PMID 15958164)
- the compound inhibits the reaction [Apomorphine results in decreased regulation of blood pressure], in Cardiovascular System (PMID 3304729)
- the compound inhibits the reaction [Ouabain results in increased regulation of blood pressure], in Cardiovascular System (PMID 6747837)
- the compound results in decreased regulation of blood pressure, in Cardiovascular System (PMID 6747837)
- the compound results in decreased regulation of blood pressure, in Blood Vessels (PMID 6176798)
- the compound results in decreased regulation of blood pressure, in Arteries (PMID 2822283, 6421204)
- [Propranolol co-treated with the compound] inhibits the reaction [Aminophylline results in increased regulation of blood pressure], in Arteries (PMID 6108802)
- the compound inhibits the reaction [Apomorphine results in increased regulation of heart rate], in Cardiovascular System (PMID 3304729)
- the compound inhibits the reaction [Clonidine results in decreased regulation of heart rate], in Heart (PMID 7426836)
- the compound inhibits the reaction [Ouabain results in increased regulation of heart rate], in Cardiovascular System (PMID 6747837)
- the compound results in increased regulation of heart rate, in Heart (PMID 2822283, 6176798, 6421204)
- the compound results in decreased regulation of vascular associated smooth muscle cell membrane depolarization, in Mesenteric Veins, Muscle, Smooth, Vascular (PMID 15958164)
- alpha,beta-methyleneadenosine 5'-triphosphate inhibits the reaction [the compound results in decreased vasoconstriction], in Splenic Artery (PMID 8925875)
- alpha,beta-methyleneadenosine 5'-triphosphate inhibits the reaction [the compound results in increased vasoconstriction], in Splenic Artery (PMID 8925875)
- [Nadolol co-treated with the compound] inhibits the reaction [Norepinephrine results in increased vasoconstriction], in Blood Vessels (PMID 6176798)
- the compound inhibits the reaction [Aminophylline results in increased vasoconstriction], in Coronary Vessels (PMID 6108802)
- the compound inhibits the reaction [Aminophylline results in increased vasoconstriction], in Mesentery, Blood Vessels (PMID 6108802)
- the compound inhibits the reaction [Aminophylline results in increased vasoconstriction], in Abdomen, Blood Vessels (PMID 6108802)
- the compound inhibits the reaction [Cyclosporine results in increased vasoconstriction], in Mesenteric Arteries (PMID 7865102)
- the compound inhibits the reaction [Dopamine promotes the reaction [Oxygen deficiency results in increased vasoconstriction]], in Lung (PMID 5634)
- the compound inhibits the reaction [Norepinephrine results in increased vasoconstriction], in Leg, Skin, Blood Vessels (PMID 6627607)
- the compound inhibits the reaction [Norepinephrine results in increased vasoconstriction], in Leg, Muscle, Skeletal, Blood Vessels (PMID 6627607)
- the compound inhibits the reaction [Norepinephrine results in increased vasoconstriction], in Mesenteric Arteries (PMID 3463562, 3753099)
- the compound inhibits the reaction [Norepinephrine results in increased vasoconstriction], in Ear, Arteries (PMID 9314030)
- the compound inhibits the reaction [Serotonin results in increased vasoconstriction], in Leg, Skin, Blood Vessels (PMID 6627607)
- the compound results in decreased vasoconstriction, in Heart, Blood Vessels (PMID 2429111)
- the compound results in decreased vasoconstriction, in Splenic Artery (PMID 8925875)
- the compound results in decreased vasoconstriction, in Ear, Arteries (PMID 9314030)
- the compound results in increased vasoconstriction, in Splenic Artery (PMID 8925875)
- Suramin inhibits the reaction [the compound results in decreased vasoconstriction], in Splenic Artery (PMID 8925875)
- Suramin inhibits the reaction [the compound results in increased vasoconstriction], in Splenic Artery (PMID 8925875)
- Nadolol inhibits the reaction [the compound results in increased vasodilation], in Blood Vessels (PMID 6176798)
- the compound inhibits the reaction [Ouabain results in increased vasodilation], in Kidney, Blood Vessels (PMID 6747837)
- [the compound results in increased abundance of Catecholamines] which results in increased vasodilation, in Blood Vessels (PMID 6176798)
- the compound results in increased vasodilation, in Blood Vessels (PMID 6176798, 6421204)
- the compound results in increased vasodilation, in Muscle, Skeletal, Blood Vessels (PMID 94629)

Compound: Phentolamine (MeSH D010646)
